Organism: Homo sapiens
Source: DisGeNet, disease

Members (3):
C9, CFP, SLC11A1

Category: Meningitis, Meningococcal, Serogroup B